Pathway figure: Signaling pathway analysis of splenic NK cells after brain ischemia
Paper: Activation of JAK/STAT3 restores NK-cell function and improves immune defense after brain ischemia. Wei-Na Jin, et al. FASEB J. 2018 May;32(5):2757-2767. PMC5901379, Figure 3

Caption: Signaling pathway analysis of splenic NK cells after brain ischemia. A) Pathway-act-network was generated according to the KEGG database. B) Splenic NK-cell gene-act-network. The KEGG database was used to build the network of genes from splenic NK cells according to the relationship among genes, proteins, and compounds in the database.
